SBF2 (Homo sapiens): relations recorded in Comparative Toxicogenomics Database
This database curates links between chemicals and genes. Its gene-to-gene pairs are inferred by rule, often only because both genes are linked to the same chemical, so the cited papers may not show a direct effect.

SBF2 has its expression controlled by NOG [PMID 27188386].
SBF2 is affected by (-)-demecolcine [PMID 23649840]; 17beta-estradiol [PMID 22217510]; Aflatoxin B2 alpha [PMID 30157460]; Arsenic [PMID 25304211]; FR900359 [PMID 37730182]; Resveratrol [PMID 23557933]; Vincristine [PMID 23649840]; aflatoxin B1 [PMID 20106945]; all-trans-retinoic acid [PMID 33167477]; aristolochic acid A [PMID 33212167]; benzo[a]pyrene [PMID 19770486, 20064835, 20106945, 21632981, 21715664, 22316170 and 1 more]; benzo[a]pyrene diol epoxide I [PMID 19150397, 20382639]; bisphenol A [PMID 31601247]; butanal [PMID 26079696]; cisplatin [PMID 27594783]; coumarin [PMID 35688186]; dorsomorphin [PMID 27188386]; doxorubicin [PMID 29803840]; entinostat [PMID 26272509]; ethyl methanesulfonate [PMID 23649840]; formaldehyde [PMID 23649840]; fulvestrant [PMID 31601247]; mercury dibromide [PMID 26272509, 27188386]; methyl methanesulfonate [PMID 23649840]; methylmercury chloride [PMID 23179753, 26272509, 27188386, 28001369].
SBF2 is affected by norethisterone acetate [PMID 22217510]; ozone [PMID 35430440]; p-chloromercuribenzoic acid [PMID 26272509, 27188386]; panobinostat [PMID 26272509]; phenylmercury acetate [PMID 26272509, 27188386]; quercetin [PMID 35688186]; sunitinib [PMID 31533062]; trichostatin A [PMID 24935251, 26272509, 27188386]; valproic acid [PMID 23179753, 24935251, 26272509, 27188386, 28001369, 29154799].